Organism: Bos taurus
Type: enzyme
EC: 3.1.3.16
General function: Signal transduction mechanisms
Specific function: PP2A can modulate the activity of phosphorylase B kinase casein kinase 2, mitogen-stimulated S6 kinase, and MAP-2 kinase.

Associated metabolites
Iron; Manganese

Protein: Serine/threonine-protein phosphatase 2A catalytic subunit beta isoform (gene PPP2CB, UniProt Q0P594, BMDBP00654)